MNXR175591: N-methyl-L-amino-acid oxidase

Reaction: formaldehyde + L-Amino-Acids + H2O2 = N-Methyl-L-Amino-Acids + O2 + H2O
Not balanced or not checked.
Compounds:
- formaldehyde (MNXM1364673; chebi:16842), CH2O, charge 0, SMILES [H]C([H])=O
- L-Amino-Acids (MNXM527727; seedM:cpd27352), C2H4NO2*, charge 0, SMILES [*][C@H]([NH3+])C(=O)[O-]
- H2O2 (MNXM732620; chebi:16240), H2O2, charge 0, SMILES [H]OO[H]
- N-Methyl-L-Amino-Acids (MNXM587793; seedM:cpd27601), C3H6NO2*, charge 0, SMILES [*][C@H]([NH2+]C)C(=O)[O-]
- O2 (MNXM735438; chebi:15379), O2, charge 0, SMILES O=O
- H2O (WATER; mnx:WATER), H2O, charge 0, SMILES [H]O[H]
EC numbers: 1.5.3.2 (N-methyl-L-amino-acid oxidase)

The same reaction in each source database:
- ModelSEED rxn20236 (N-methyl-L-amino-acid oxidase; N-METHYL-L-AMINO-ACID-OXIDASE-RXN.c; N-methyl-L-amino-acid:oxygen oxidoreductase (demethylating); N-methylamino acid oxidase; demethylase): H2O + O2 + N-Methyl-L-Amino-Acids = H2O2 + Formaldehyde + L-Amino-Acids
